Pathway figure: Understanding the role of ACE-2 receptor in pathogenesis of COVID-19 disease: a potential approach for therapeutic intervention
Paper: Understanding the role of ACE-2 receptor in pathogenesis of COVID-19 disease: a potential approach for therapeutic intervention. Ekta Shirbhate, et al. Pharmacol Rep. 2021;73(6):1539-1550. PMC8236094, F1

Caption: Entry of SARS-CoV-2 into the cells via clathrin-mediated endocytosis pathway (Reproduced with permission from Ref. [])
